# References for The Artificial Lipoid-supported Anion Porin Ensemble (ALAPE) Family (TC 1.D.175)

Chen, J., Y. Zhao, Y. Wan, L. Zhu, B. Li, J. Wu, L. Li, Y. Huang, Y. Li, X. Long, and S. Deng. (2022). Electrochemiluminescent Ion-Channeling Framework for Membrane Binding and Transmembrane Activity Assays. Anal Chem 94: 2154-2162.